Gandotinib (USAN/INN)
KEGG drug D10365

Properties:
- Formula: C23H25ClFN7O
- Exact mass: 469.1793
- Mol weight: 469.94

Efficacy:
- Antineoplastic, Janus kinase (JAK) inhibitor

Targets:
- JAK2

Pathways of the targets:
- PI3K-Akt signaling pathway (hsa04151)
- JAK-STAT signaling pathway (hsa04630)

Interactions:
- DDI search

Class:
- Anti-inflammatory
- DG01985  Disease modifying anti-rheumatic drug (DMARD)
- DG02020  JAK inhibitor

Classification:
- Drug groups > Anti-inflammatory > DG01985  Disease modifying anti-rheumatic drug (DMARD) > DG02020  JAK inhibitor
- Target-based classification of drugs > Protein kinases > Non-receptor tyrosine kinases > JAK family > JAK2

Cross-references:
- CAS: 1229236-86-5
- PubChem: 172232458
- ChEBI: 188757
- PDB-CCD: QQC[PDBj]
